Organism: Mus musculus

Receptors in cell-cell communication lists:
Adgrl3 (Adhesion G protein-coupled receptor L3): listed by CellChatDB v2; ADGRL signalling; cell-cell contact; PMID 25728924, 34022279, 27091502, 35907405

Ligand: Tenm3+Flrt1